Candidate Homo sapiens genes, from OCR of the figure and alias matching: TNF, TRADD, TRAF2, TRAF1, MALT1, CDC37

Caption: These oscillating components were discovered by performing a KEGG Pathway Analysis using Genesifter software of the two pre-selected clusters comprising early and late oscillators (see ).
Paper: TNF-Induced MAP Kinase Activation Oscillates in Time. Jameel Iqbal, et al. Biochem Biophys Res Commun. ;371(4):906-911. PMC2696359, F1
Pathway figure: TNF-Induced MAP Kinase Activation Oscillates in Time
